Causal activity model. Organism: Mus musculus.

1. activity of Vps54 [mutant phenotype: PMID 10739637]
   part of: striated muscle contraction [PMID 10739637]

2. activity of Vps54 [mutant phenotype: PMID 10739637]
   part of: response to calcium ion [PMID 10739637]

3. activity of Vps54 [mutant phenotype: PMID 10739637]
   part of: gene expression [PMID 10739637]

Gene products: Vps54

Model: Vps54 mouse PMID:10739637